Receptor: Rxfp4
Organism: Mus musculus
Protein name: Relaxin-3 receptor 2

Ligands in cell-cell communication lists:
Rln3 (Relaxin-3): listed by Baccin 2020, Cain 2020, CellChatDB v2, CellTalkDB, ConnectomeDB2025, LIANA mouse consensus, NicheNet v1, OmniPath ligrecextra, Skelly 2018, Yuzwa 2016; RLN signalling; secreted signaling; KEGG: mmu04080; inferred from the human pair; stimulation; secreted ligand; curators' verdict: not expressed; PMID 14522967, 15367576, 18582868, 27888281, 15525639, 24802387, 25761609, 17606621, 31780677
Insl5 (Insulin-like peptide INSL5): listed by Baccin 2020, Cain 2020, CellChatDB v2, CellTalkDB, ConnectomeDB2025, LIANA mouse consensus, NicheNet v1, OmniPath ligrecextra, Skelly 2018; RLN signalling; secreted signaling; KEGG: mmu04080; inferred from the human pair; stimulation; secreted ligand; curators' verdict: not expressed; PMID 20138959, 15525639, 18582868, 15465925, 24188028, 36717591, 29535183, 26824523, 22257012, 18682868, 25761609, 25043977, 27243554, 27888281, 31780677, 26661035
Kng1 (Kininogen-1): listed by Cain 2020, ConnectomeDB2025, LIANA mouse consensus, NicheNet v1, OmniPath ligrecextra; inferred from the human pair; predicted; PMID 14530218
Insl3 (Insulin-like 3): listed by CellChatDB v2, LIANA mouse consensus; RLN signalling; secreted signaling; KEGG: mmu04080
Kng2: listed by Baccin 2020, LIANA mouse consensus; secreted ligand; curators' verdict: not expressed; PMID 14530218
Rln1 (Prorelaxin 1): listed by CellChatDB v2, LIANA mouse consensus; RLN signalling; secreted signaling; KEGG: mmu04080
A0A338P7D0: listed by OmniPath ligrecextra; PMID 14530218
A2RTV8: listed by OmniPath ligrecextra
Agt (Angiotensinogen): listed by NicheNet v1; predicted
Anxa1 (Annexin A1): listed by NicheNet v1; predicted
Apln (Apelin): listed by NicheNet v1; predicted
App (Amyloid-beta precursor protein): listed by NicheNet v1; predicted
C3 (Complement C3): listed by NicheNet v1; predicted
Ccl19 (C-C motif chemokine 19): listed by NicheNet v1; predicted
Ccl20 (C-C motif chemokine 20): listed by NicheNet v1; predicted
Ccl21a (C-C motif chemokine 21a): listed by NicheNet v1; predicted
Ccl25 (C-C motif chemokine 25): listed by NicheNet v1; predicted
Ccl28 (C-C motif chemokine 28): listed by NicheNet v1; predicted
Ccl5 (C-C motif chemokine 5): listed by NicheNet v1; predicted
Cort (Cortistatin): listed by NicheNet v1; predicted
Cxcl1 (Growth-regulated alpha protein): listed by NicheNet v1; predicted
Cxcl10 (C-X-C motif chemokine 10): listed by NicheNet v1; predicted
Cxcl11 (C-X-C motif chemokine 11): listed by NicheNet v1; predicted
Cxcl12 (Stromal cell-derived factor 1): listed by NicheNet v1; predicted
Cxcl13 (C-X-C motif chemokine 13): listed by NicheNet v1; predicted
Cxcl16 (C-X-C motif chemokine 16): listed by NicheNet v1; predicted
Cxcl2 (C-X-C motif chemokine 2): listed by NicheNet v1; predicted
Cxcl5 (C-X-C motif chemokine 5): listed by NicheNet v1; predicted
Cxcl9 (C-X-C motif chemokine 9): listed by NicheNet v1; predicted
Gal (Galanin peptides): listed by NicheNet v1; predicted
Gm13306: listed by NicheNet v1; predicted
Hc: listed by NicheNet v1; predicted
Hebp1 (Heme-binding protein 1): listed by NicheNet v1; predicted
Nms (Neuromedin-S): listed by NicheNet v1; predicted
Nmu (Neuromedin-U): listed by NicheNet v1; predicted
Npb (Neuropeptide B): listed by NicheNet v1; predicted
Npw: listed by NicheNet v1; predicted
Npy (Pro-neuropeptide Y): listed by NicheNet v1; predicted
Pdyn (Proenkephalin-B): listed by NicheNet v1; predicted
Penk (Proenkephalin-A): listed by NicheNet v1; predicted
Pf4 (Platelet factor 4): listed by NicheNet v1; predicted
Pmch (Pro-MCH): listed by NicheNet v1; predicted
Pnoc (Prepronociceptin): listed by NicheNet v1; predicted
Pomc (Pro-opiomelanocortin): listed by NicheNet v1; predicted
Ppbp: listed by NicheNet v1; predicted
Ppy (Pancreatic polypeptide prohormone): listed by NicheNet v1; predicted
Pyy (Peptide YY): listed by NicheNet v1; predicted
Q5RL10: listed by OmniPath ligrecextra
Saa1 (Serum amyloid A-1 protein): listed by NicheNet v1; predicted
Sst (Somatostatin): listed by NicheNet v1; predicted